Aklanonic acid methyl ester (cpd09174) in ModelSEED biochemistry

formula C22H18O8, charge 0, mass 409.0; SMILES CCC(=O)CC(=O)c1c(CC(=O)OC)cc2c(c1O)C(=O)c1c(O)cccc1C2=O; InChIKey IDEZUESUWKFILV-UHFFFAOYSA-N

Synonyms: 8-hydroxy-6-(2-methoxy-2-oxoethyl)-9,10-dioxo-7-(3-oxopentanoyl)-9,10-dihydroanthracen-1-olate; AAME; Methyl [4,5-dihydroxy-9,10-dioxo-3-(3-oxopentanoyl)-9,10-dihydroanthracen-2-yl]acetate; Methyl aklanonate; methyl aklanonate

KEGG C12422; MetaCyc CPD-15729; ChEBI 77988

Formed in:
- S-Adenosyl-L-methionine + Aklanonic acid <=> S-Adenosyl-homocysteine + Aklanonic acid methyl ester (rxn04512, EC 2.1.1.-, 2.1.1.288)
Consumed in:
- Aklanonic acid methyl ester <=> Aklaviketone (rxn04513)